Regulon: NagC regulon
Organism: Tolumonas auensis DSM 9187
Source: RegPrecise 3
Regulator type: Transcription factor
Regulation mode: repressor
Size: 4 genes in 2 operons
Method: comparative genomics reconstruction; positions are relative to the first gene's start codon
Biological process: N-acetylglucosamine utilization
Effector: N-acetylglucosamine-6-phosphate
Regulator family: ROK
Regulator locus tag: Tola_2138
Regulog: NagC - Psychromonadaceae/Aeromonadales

Regulated operons:
Operon nagE
  Site: TTATTTTTAATTGTGAATAAA at -158 (score 5.6)
  nagE (Tola_2135): PTS system, N-acetylglucosamine-specific IIA component (EC 2.7.1.69) / PTS system, N-acetylglucosamine-specific IIB component (EC 2.7.1.69) / PTS system, N-acetylglucosamine-specific IIC component (EC 2.7.1.69)
Operon nagB-nagA-nagC
  Site: TTTATTCACAATTAAAAATAA at -50 (score 5.6)
  nagB (Tola_2136): Glucosamine-6-phosphate deaminase (EC 3.5.99.6)
  nagA (Tola_2137): N-acetylglucosamine-6-phosphate deacetylase (EC 3.5.1.25)
  nagC (Tola_2138): N-acetylglucosamine-6P-responsive transcriptional repressor NagC, ROK family
